Lars2 (MGI:MGI:2142973)
GO-CAM causal activity model. Organism: Mus musculus.

Other statements:
- Lars2 (located in mitochondrion (part of brain)) [PMID 14651853]
- Lars2 (located in mitochondrion (part of liver)) [PMID 14651853]
- Lars2 (located in mitochondrion (part of metanephros)) [PMID 14651853]
- Lars2 (located in mitochondrion) [PMID 18614015]